RHEA:18793: phosphopentomutase

Enzyme classification: EC 5.4.2.7, phosphopentomutase
Equation: alpha-D-ribose 1-phosphate = D-ribose 5-phosphate
Left side:
- alpha-D-ribose 1-phosphate [α-D-ribose 1-phosphate(2−)]: CHEBI:57720; formula C5H9O8P, charge -2; SMILES O=P([O-])([O-])O[C@H]1O[C@H](CO)[C@@H](O)[C@H]1O
Right side:
- D-ribose 5-phosphate [D-ribofuranose 5-phosphate(2−)]: CHEBI:78346; formula C5H9O8P, charge -2; SMILES O=P([O-])([O-])OC[C@H]1OC(O)[C@H](O)[C@@H]1O
Reaction SMILES (left to right): O=P([O-])([O-])O[C@H]1O[C@H](CO)[C@@H](O)[C@H]1O>>O=P([O-])([O-])OC[C@H]1OC(O)[C@H](O)[C@@H]1O
Status: approved, chemically balanced.
Gene Ontology function: GO:0008973 phosphopentomutase activity
Cross-references: Reactome R-HSA-6787329.4; EcoCyc PPENTOMUT-RXN; MetaCyc PPENTOMUT-RXN; KEGG R01057

Enzymes curated in Swiss-Prot (282 proteins, 281 organisms):
- Escherichia coli (strain K12): deoB, Phosphopentomutase (P0A6K6; experimental; PMID:1089430, PMID:4992818)
- Homo sapiens (Human): PGM2, Phosphopentomutase (Q96G03; experimental; PMID:17804405)
- Saccharomyces cerevisiae (strain ATCC 204508 / S288c) (Baker's yeast): PRM15, Phosphoribomutase (Q03262; experimental; PMID:23103740)
- Acetivibrio thermocellus (strain ATCC 27405 / DSM 1237 / JCM 9322 / NBRC 103400 / NCIMB 10682 / NRRL B-4536 / VPI 7372) (Clostridium thermocellum): deoB, Phosphopentomutase (A3DD83; by sequence model)
- Acholeplasma laidlawii (strain PG-8A): deoB, Phosphopentomutase (A9NG16; by sequence model)
- Actinobacillus succinogenes (strain ATCC 55618 / DSM 22257 / CCUG 43843 / 130Z): deoB, Phosphopentomutase (A6VM02; by sequence model)
- Aeromonas hydrophila subsp. hydrophila (strain ATCC 7966 / DSM 30187 / BCRC 13018 / CCUG 14551 / JCM 1027 / KCTC 2358 / NCIMB 9240 / NCTC 8049): deoB, Phosphopentomutase (A0KPE2; by sequence model)
- Aeromonas salmonicida (strain A449): deoB, Phosphopentomutase (A4SRU2; by sequence model)
- Agathobacter rectalis (strain ATCC 33656 / DSM 3377 / JCM 17463 / KCTC 5835 / VPI 0990) (Eubacterium rectale): deoB, Phosphopentomutase (C4ZB25; by sequence model)
- Agrobacterium fabrum (strain C58 / ATCC 33970) (Agrobacterium tumefaciens (strain C58)): deoB, Phosphopentomutase (Q8UJ04; by sequence model)
- Aliivibrio fischeri (strain ATCC 700601 / ES114) (Vibrio fischeri): deoB, Phosphopentomutase (Q5E7J5; by sequence model)
- Aliivibrio fischeri (strain MJ11) (Vibrio fischeri): deoB, Phosphopentomutase (B5FAA0; by sequence model)
- Aliivibrio salmonicida (strain LFI1238) (Vibrio salmonicida (strain LFI1238)): deoB, Phosphopentomutase (B6ENG5; by sequence model)
- Alkaliphilus metalliredigens (strain QYMF): deoB, Phosphopentomutase (A6TR59; by sequence model)
- Alkaliphilus oremlandii (strain OhILAs) (Clostridium oremlandii (strain OhILAs)): deoB, Phosphopentomutase (A8MFH2; by sequence model)
- Anaeromyxobacter dehalogenans (strain 2CP-C): deoB, Phosphopentomutase (Q2IPF0; by sequence model)
- Anaeromyxobacter dehalogenans (strain ATCC BAA-258 / DSM 21875 / 2CP-1): deoB, Phosphopentomutase (B8JEI1; by sequence model)
- Anaeromyxobacter sp. (strain Fw109-5): deoB, Phosphopentomutase (A7H8W4; by sequence model)
- Anaeromyxobacter sp. (strain K): deoB, Phosphopentomutase (B4UF79; by sequence model)
- Bacillus anthracis: deoB, Phosphopentomutase (Q81ME0; by sequence model)
- Bacillus anthracis (strain A0248): deoB, Phosphopentomutase (C3P7M3; by sequence model)
- Bacillus anthracis (strain CDC 684 / NRRL 3495): deoB, Phosphopentomutase (C3LIV3; by sequence model)
- Bacillus cereus (strain 03BB102): deoB, Phosphopentomutase (C1EQW1; by sequence model)
- Bacillus cereus (strain AH187): deoB, Phosphopentomutase (B7HN67; by sequence model)
- Bacillus cereus (strain AH820): deoB, Phosphopentomutase (B7JLU2; by sequence model)
- Bacillus cereus (strain ATCC 10987 / NRS 248): deoB, Phosphopentomutase (Q731L0; by sequence model)
- Bacillus cereus (strain ATCC 14579 / DSM 31 / CCUG 7414 / JCM 2152 / NBRC 15305 / NCIMB 9373 / NCTC 2599 / NRRL B-3711): deoB, Phosphopentomutase (Q818Z9; by sequence model)
- Bacillus cereus (strain B4264): deoB, Phosphopentomutase (B7H979; by sequence model)
- Bacillus cereus (strain G9842): deoB, Phosphopentomutase (B7IWK1; by sequence model)
- Bacillus cereus (strain Q1): deoB, Phosphopentomutase (B9IWV1; by sequence model)
- Bacillus cereus (strain ZK / E33L): deoB, Phosphopentomutase (Q635J3; by sequence model)
- Bacillus licheniformis (strain ATCC 14580 / DSM 13 / JCM 2505 / CCUG 7422 / NBRC 12200 / NCIMB 9375 / NCTC 10341 / NRRL NRS-1264 / Gibson 46): deoB, Phosphopentomutase (Q65HT9; by sequence model)
- Bacillus mycoides (strain KBAB4) (Bacillus weihenstephanensis): deoB, Phosphopentomutase (A9VFJ2; by sequence model)
- Bacillus pumilus (strain SAFR-032): deoB, Phosphopentomutase (A8FET4; by sequence model)
- Bacillus subtilis (strain 168): drm, Phosphopentomutase (P46353; by sequence model)
- Bacillus thuringiensis (strain Al Hakam): deoB, Phosphopentomutase (A0RI91; by sequence model)
- Bacillus thuringiensis subsp. konkukian (strain 97-27): deoB, Phosphopentomutase (Q6HE79; by sequence model)
- Bradyrhizobium sp. (strain ORS 278): deoB, Phosphopentomutase (A4YPV1; by sequence model)
- Brevibacillus brevis (strain 47 / JCM 6285 / NBRC 100599): deoB, Phosphopentomutase (C0ZC50; by sequence model)
- Buchnera aphidicola subsp. Acyrthosiphon pisum (strain 5A): deoB, Phosphopentomutase (B8D9W4; by sequence model)
- Buchnera aphidicola subsp. Acyrthosiphon pisum (strain APS) (Acyrthosiphon pisum symbiotic bacterium): deoB, Phosphopentomutase (P57607; by sequence model)
- Buchnera aphidicola subsp. Acyrthosiphon pisum (strain Tuc7): deoB, Phosphopentomutase (B8D866; by sequence model)
- Buchnera aphidicola subsp. Baizongia pistaciae (strain Bp): deoB, Phosphopentomutase (Q89A57; by sequence model)
- Buchnera aphidicola subsp. Schizaphis graminum (strain Sg): deoB, Phosphopentomutase (Q8K936; by sequence model)
- Caldanaerobacter subterraneus subsp. tengcongensis (strain DSM 15242 / JCM 11007 / NBRC 100824 / MB4) (Thermoanaerobacter tengcongensis): deoB, Phosphopentomutase (Q8RCG6; by sequence model)
- Carboxydothermus hydrogenoformans (strain ATCC BAA-161 / DSM 6008 / Z-2901): deoB, Phosphopentomutase (Q3AAQ2; by sequence model)
- Chelativorans sp. (strain BNC1): deoB, Phosphopentomutase (Q11AV9; by sequence model)
- Chromobacterium violaceum (strain ATCC 12472 / DSM 30191 / JCM 1249 / CCUG 213 / NBRC 12614 / NCIMB 9131 / NCTC 9757 / MK): deoB, Phosphopentomutase (Q7NRT1; by sequence model)
- Chromohalobacter israelensis (strain ATCC BAA-138 / DSM 3043 / CIP 106854 / NCIMB 13768 / 1H11) (Chromohalobacter salexigens): deoB, Phosphopentomutase (Q1QZC2; by sequence model)
- Clostridioides difficile (strain 630) (Peptoclostridium difficile): deoB, Phosphopentomutase (Q18B86; by sequence model)
- Clostridium acetobutylicum (strain ATCC 824 / DSM 792 / JCM 1419 / IAM 19013 / LMG 5710 / NBRC 13948 / NRRL B-527 / VKM B-1787 / 2291 / W): deoB, Phosphopentomutase (Q97HE6; by sequence model)
- Clostridium beijerinckii (strain ATCC 51743 / NCIMB 8052) (Clostridium acetobutylicum): deoB, Phosphopentomutase (A6LY33; by sequence model)
- Clostridium botulinum (strain Alaska E43 / Type E3): deoB, Phosphopentomutase (B2V0J5; by sequence model)
- Clostridium botulinum (strain Eklund 17B / Type B): deoB, Phosphopentomutase (B2TKE1; by sequence model)
- Clostridium kluyveri (strain ATCC 8527 / DSM 555 / NBRC 12016 / NCIMB 10680 / K1): deoB, Phosphopentomutase (A5N7K3; by sequence model)
- Clostridium kluyveri (strain NBRC 12016): deoB, Phosphopentomutase (B9E115; by sequence model)
- Clostridium novyi (strain NT): deoB, Phosphopentomutase (A0PYX6; by sequence model)
- Clostridium perfringens (strain 13 / Type A): deoB, Phosphopentomutase (Q8XNE7; by sequence model)
- Clostridium perfringens (strain ATCC 13124 / DSM 756 / JCM 1290 / NCIMB 6125 / NCTC 8237 / Type A): deoB, Phosphopentomutase (Q0TU57; by sequence model)
- Clostridium perfringens (strain SM101 / Type A): deoB, Phosphopentomutase (Q0SW00; by sequence model)
- Clostridium tetani (strain Massachusetts / E88): deoB, Phosphopentomutase (Q894Z2; by sequence model)
- Colwellia psychrerythraea (strain 34H / ATCC BAA-681) (Vibrio psychroerythus): deoB, Phosphopentomutase (Q483R0; by sequence model)
- Cronobacter sakazakii (strain ATCC BAA-894) (Enterobacter sakazakii): deoB, Phosphopentomutase (A7MGA8; by sequence model)
- Deinococcus radiodurans (strain ATCC 13939 / DSM 20539 / JCM 16871 / CCUG 27074 / LMG 4051 / NBRC 15346 / NCIMB 9279 / VKM B-1422 / R1): deoB, Phosphopentomutase (Q9RSI9; by sequence model)
- Desulfitobacterium hafniense (strain DSM 10664 / DCB-2): deoB, Phosphopentomutase (B8FPN5; by sequence model)
- Desulfitobacterium hafniense (strain Y51): deoB, Phosphopentomutase (Q24V41; by sequence model)
- Dictyoglomus thermophilum (strain ATCC 35947 / DSM 3960 / H-6-12): deoB, Phosphopentomutase (B5YF73; by sequence model)
- Dictyoglomus turgidum (strain DSM 6724 / Z-1310): deoB, Phosphopentomutase (B8E109; by sequence model)
- Edwardsiella ictaluri (strain 93-146): deoB, Phosphopentomutase (C5BHJ4; by sequence model)
- Elusimicrobium minutum (strain Pei191): deoB, Phosphopentomutase (B2KBT7; by sequence model)
- Enterobacter sp. (strain 638): deoB, Phosphopentomutase (A4W6A0; by sequence model)
- Enterococcus faecalis (strain ATCC 700802 / V583): deoB, Phosphopentomutase (Q839I2; by sequence model)
- Erwinia tasmaniensis (strain DSM 17950 / CFBP 7177 / CIP 109463 / NCPPB 4357 / Et1/99): deoB, Phosphopentomutase (B2VH52; by sequence model)
- Escherichia coli (strain 55989 / EAEC): deoB, Phosphopentomutase (B7LEM9; by sequence model)
- Escherichia coli (strain ATCC 8739 / DSM 1576 / NBRC 3972 / NCIMB 8545 / WDCM 00012 / Crooks): deoB, Phosphopentomutase (B1IS36; by sequence model)
- Escherichia coli (strain K12 / DH10B): deoB, Phosphopentomutase (B1XFJ3; by sequence model)
- Escherichia coli (strain K12 / MC4100 / BW2952): deoB, Phosphopentomutase (C4ZT65; by sequence model)
- Escherichia coli (strain SE11): deoB, Phosphopentomutase (B6I6N0; by sequence model)
- Escherichia coli (strain SMS-3-5 / SECEC): deoB, Phosphopentomutase (B1LEI8; by sequence model)
- Escherichia coli (strain UTI89 / UPEC): deoB, Phosphopentomutase (Q1R260; by sequence model)
- Escherichia coli O127:H6 (strain E2348/69 / EPEC): deoB, Phosphopentomutase (B7UR11; by sequence model)
- Escherichia coli O139:H28 (strain E24377A / ETEC): deoB, Phosphopentomutase (A7ZVS6; by sequence model)
- Escherichia coli O157:H7: deoB, Phosphopentomutase (P0A6K8; by sequence model)
- Escherichia coli O157:H7 (strain EC4115 / EHEC): deoB, Phosphopentomutase (B5Z4R5; by sequence model)
- Escherichia coli O17:K52:H18 (strain UMN026 / ExPEC): deoB, Phosphopentomutase (B7NH51; by sequence model)
- Escherichia coli O1:K1 / APEC: deoB, Phosphopentomutase (A1AJV0; by sequence model)
- Escherichia coli O45:K1 (strain S88 / ExPEC): deoB, Phosphopentomutase (B7MNJ0; by sequence model)
- Escherichia coli O6:H1 (strain CFT073 / ATCC 700928 / UPEC): deoB, Phosphopentomutase (P0A6K7; by sequence model)
- Escherichia coli O6:K15:H31 (strain 536 / UPEC): deoB, Phosphopentomutase (Q0T8T0; by sequence model)
- Escherichia coli O7:K1 (strain IAI39 / ExPEC): deoB, Phosphopentomutase (B7NW63; by sequence model)
- Escherichia coli O8 (strain IAI1): deoB, Phosphopentomutase (B7LXU5; by sequence model)
- Escherichia coli O81 (strain ED1a): deoB, Phosphopentomutase (B7MTC9; by sequence model)
- Escherichia coli O9:H4 (strain HS): deoB, Phosphopentomutase (A8A8B2; by sequence model)
- Escherichia fergusonii (strain ATCC 35469 / DSM 13698 / CCUG 18766 / IAM 14443 / JCM 21226 / LMG 7866 / NBRC 102419 / NCTC 12128 / CDC 0568-73): deoB, Phosphopentomutase (B7LNS3; by sequence model)
- Exiguobacterium artemiae (strain DSM 17290 / CCUG 55495 / CIP 109462 / JCM 13490 / 255-15) (Exiguobacterium sibiricum): deoB, Phosphopentomutase (B1YM95; by sequence model)
- Geobacillus kaustophilus (strain HTA426): deoB, Phosphopentomutase (Q5KXI7; by sequence model)
- Geobacillus stearothermophilus (Bacillus stearothermophilus): deoB, Phosphopentomutase (O24821; by sequence model)
- Gillisella ampelina (strain ATCC BAA-846 / DSM 112012 / S4) (Agrobacterium vitis): deoB, Phosphopentomutase (B9JYP7; by sequence model)
- Hahella chejuensis (strain KCTC 2396): deoB, Phosphopentomutase (Q2SHN3; by sequence model)
- Halalkalibacterium halodurans (strain ATCC BAA-125 / DSM 18197 / FERM 7344 / JCM 9153 / C-125) (Bacillus halodurans): deoB, Phosphopentomutase (Q9KCN9; by sequence model)
- Helicobacter acinonychis (strain Sheeba): deoB, Phosphopentomutase (Q17YP1; by sequence model)
- Helicobacter pylori (strain ATCC 700392 / 26695) (Campylobacter pylori): deoB, Phosphopentomutase (P56195; by sequence model)
- Helicobacter pylori (strain DSM 105292 / G27): deoB, Phosphopentomutase (B5Z8H3; by sequence model)
- Helicobacter pylori (strain HPAG1): deoB, Phosphopentomutase (Q1CS87; by sequence model)
- Helicobacter pylori (strain J99 / ATCC 700824) (Campylobacter pylori J99): deoB, Phosphopentomutase (Q9ZK37; by sequence model)
- Helicobacter pylori (strain P12): deoB, Phosphopentomutase (B6JN18; by sequence model)
- Helicobacter pylori (strain Shi470): deoB, Phosphopentomutase (B2UUU2; by sequence model)
- Herpetosiphon aurantiacus (strain ATCC 23779 / DSM 785 / 114-95): deoB, Phosphopentomutase (A9B2N4; by sequence model)
- Idiomarina loihiensis (strain ATCC BAA-735 / DSM 15497 / L2-TR): deoB, Phosphopentomutase (Q5QXT9; by sequence model)
- Klebsiella variicola (strain 342) (Klebsiella pneumoniae): deoB, Phosphopentomutase (B5Y275; by sequence model)
- Kosmotoga olearia (strain ATCC BAA-1733 / DSM 21960 / TBF 19.5.1): deoB, Phosphopentomutase (C5CHD5; by sequence model)
- Lachnoclostridium phytofermentans (strain ATCC 700394 / DSM 18823 / ISDg) (Clostridium phytofermentans): deoB, Phosphopentomutase (A9KK75; by sequence model)
- Lactococcus lactis subsp. cremoris (strain MG1363): deoB, Phosphopentomutase (O32808; by sequence model)
- Lactococcus lactis subsp. cremoris (strain SK11): deoB, Phosphopentomutase (Q02ZT2; by sequence model)
- Lactococcus lactis subsp. lactis (strain IL1403) (Streptococcus lactis): deoB, Phosphopentomutase (Q9CH12; by sequence model)
- Latilactobacillus sakei subsp. sakei (strain 23K) (Lactobacillus sakei subsp. sakei): deoB, Phosphopentomutase (Q38XI1; by sequence model)
- Legionella pneumophila (strain Corby): deoB, Phosphopentomutase (A5IGR8; by sequence model)
- Legionella pneumophila (strain Lens): deoB, Phosphopentomutase (Q5WYR0; by sequence model)
- Legionella pneumophila (strain Paris): deoB, Phosphopentomutase (Q5X7B2; by sequence model)
- Legionella pneumophila subsp. pneumophila (strain Philadelphia 1 / ATCC 33152 / DSM 7513): deoB, Phosphopentomutase (Q5ZXU2; by sequence model)
- Levilactobacillus brevis (strain ATCC 367 / BCRC 12310 / CIP 105137 / JCM 1170 / LMG 11437 / NCIMB 947 / NCTC 947) (Lactobacillus brevis): deoB, Phosphopentomutase (Q03Q51; by sequence model)
- Limosilactobacillus reuteri (strain DSM 20016) (Lactobacillus reuteri): deoB, Phosphopentomutase (A5VHR0; by sequence model)
- Limosilactobacillus reuteri subsp. reuteri (strain JCM 1112) (Lactobacillus reuteri): deoB, Phosphopentomutase (B2G590; by sequence model)
- Listeria innocua serovar 6a (strain ATCC BAA-680 / CLIP 11262): deoB, Phosphopentomutase (Q92A54; by sequence model)
- Listeria monocytogenes serotype 4a (strain HCC23): deoB, Phosphopentomutase (B8DBX2; by sequence model)
- Listeria monocytogenes serotype 4b (strain CLIP80459): deoB, Phosphopentomutase (C1KWQ5; by sequence model)
- Listeria monocytogenes serotype 4b (strain F2365): deoB, Phosphopentomutase (Q71Y60; by sequence model)
- Listeria monocytogenes serovar 1/2a (strain ATCC BAA-679 / EGD-e): deoB, Phosphopentomutase (Q8Y5V1; by sequence model)
- Listeria welshimeri serovar 6b (strain ATCC 35897 / DSM 20650 / CCUG 15529 / CIP 8149 / NCTC 11857 / SLCC 5334 / V8): deoB, Phosphopentomutase (A0AK66; by sequence model)
- Macrococcoides caseolyticum (strain JCSC5402) (Macrococcus caseolyticus): deoB, Phosphopentomutase (B9E8I3; by sequence model)
- Mesorhizobium japonicum (strain LMG 29417 / CECT 9101 / MAFF 303099) (Mesorhizobium loti (strain MAFF 303099)): deoB, Phosphopentomutase (Q98BG5; by sequence model)
- Methylobacterium nodulans (strain LMG 21967 / CNCM I-2342 / ORS 2060): deoB, Phosphopentomutase (B8IJW7; by sequence model)
- Methylobacterium radiotolerans (strain ATCC 27329 / DSM 1819 / JCM 2831 / NBRC 15690 / NCIMB 10815 / 0-1): deoB, Phosphopentomutase (B1LYJ9; by sequence model)
- Methylobacterium sp. (strain 4-46): deoB, Phosphopentomutase (B0UPC1; by sequence model)
- Methylorubrum extorquens (strain CM4 / NCIMB 13688) (Methylobacterium extorquens): deoB, Phosphopentomutase (B7KXI3; by sequence model)
- Methylorubrum extorquens (strain PA1) (Methylobacterium extorquens): deoB, Phosphopentomutase (A9W427; by sequence model)
- Methylorubrum populi (strain ATCC BAA-705 / NCIMB 13946 / BJ001) (Methylobacterium populi): deoB, Phosphopentomutase (B1ZIG8; by sequence model)
- Moorella thermoacetica (strain ATCC 39073 / JCM 9320): deoB, Phosphopentomutase (Q2RID0; by sequence model)
- Mus musculus (Mouse): Pgm2, Phosphopentomutase (Q7TSV4; by similarity)
- Mycoplasmopsis pulmonis (strain UAB CTIP) (Mycoplasma pulmonis): deoB, Phosphopentomutase (Q98QT4; by sequence model)
- Oceanobacillus iheyensis (strain DSM 14371 / CIP 107618 / JCM 11309 / KCTC 3954 / HTE831): deoB, Phosphopentomutase (Q8EQ67; by sequence model)
- Pectobacterium atrosepticum (strain SCRI 1043 / ATCC BAA-672) (Erwinia carotovora subsp. atroseptica): deoB, Phosphopentomutase (Q6D990; by sequence model)
- Pectobacterium carotovorum subsp. carotovorum (strain PC1): deoB, Phosphopentomutase (C6DKL9; by sequence model)
- Photobacterium profundum (strain SS9): deoB, Phosphopentomutase (Q6LUH2; by sequence model)
- Photorhabdus laumondii subsp. laumondii (strain DSM 15139 / CIP 105565 / TT01) (Photorhabdus luminescens subsp. laumondii): deoB, Phosphopentomutase (Q7N931; by sequence model)
- Pongo abelii (Sumatran orangutan) (Pongo pygmaeus abelii): PGM2, Phosphopentomutase (Q5RFI8; by similarity)
- Proteus mirabilis (strain HI4320): deoB, Phosphopentomutase (B4EWA2; by sequence model)
- Pseudoalteromonas translucida (strain TAC 125): deoB, Phosphopentomutase (Q3ICU9; by sequence model)
- Pseudothermotoga lettingae (strain ATCC BAA-301 / DSM 14385 / NBRC 107922 / TMO) (Thermotoga lettingae): deoB, Phosphopentomutase (A8F670; by sequence model)
- Psychromonas ingrahamii (strain DSM 17664 / CCUG 51855 / 37): deoB, Phosphopentomutase (A1SYK3; by sequence model)
- Rhizobium etli (strain ATCC 51251 / DSM 11541 / JCM 21823 / NBRC 15573 / CFN 42): deoB, Phosphopentomutase (Q2KDR4; by sequence model)
- Rhizobium johnstonii (strain DSM 114642 / LMG 32736 / 3841) (Rhizobium leguminosarum bv. viciae): deoB, Phosphopentomutase (Q1MMV6; by sequence model)
- Rhizobium leguminosarum bv. trifolii (strain WSM2304): deoB, Phosphopentomutase (B5ZXI4; by sequence model)
- Rhizobium meliloti (strain 1021) (Ensifer meliloti) (Sinorhizobium meliloti): deoB, Phosphopentomutase (Q92T47; by sequence model)
- Rhizobium rhizogenes (strain K84 / ATCC BAA-868) (Agrobacterium radiobacter): deoB, Phosphopentomutase (B9J6V9; by sequence model)
- Salmonella agona (strain SL483): deoB, Phosphopentomutase (B5F526; by sequence model)
- Salmonella arizonae (strain ATCC BAA-731 / CDC346-86 / RSK2980): deoB, Phosphopentomutase (A9MRA5; by sequence model)
- Salmonella choleraesuis (strain SC-B67): deoB, Phosphopentomutase (Q57G39; by sequence model)
- Salmonella dublin (strain CT_02021853): deoB, Phosphopentomutase (B5FTC7; by sequence model)
- Salmonella enteritidis PT4 (strain P125109): deoB, Phosphopentomutase (B5R2J8; by sequence model)
- Salmonella gallinarum (strain 287/91 / NCTC 13346): deoB, Phosphopentomutase (B5R9V1; by sequence model)
- Salmonella heidelberg (strain SL476): deoB, Phosphopentomutase (B4TH01; by sequence model)
- Salmonella newport (strain SL254): deoB, Phosphopentomutase (B4T4H2; by sequence model)
- Salmonella paratyphi A (strain AKU_12601): deoB, Phosphopentomutase (B5BAJ9; by sequence model)
- Salmonella paratyphi A (strain ATCC 9150 / SARB42): deoB, Phosphopentomutase (Q5PK21; by sequence model)
- Salmonella paratyphi B (strain ATCC BAA-1250 / SPB7): deoB, Phosphopentomutase (A9N7E1; by sequence model)
- Salmonella paratyphi C (strain RKS4594): deoB, Phosphopentomutase (C0Q7M5; by sequence model)
- Salmonella schwarzengrund (strain CVM19633): deoB, Phosphopentomutase (B4TU43; by sequence model)
- Salmonella typhi: deoB, Phosphopentomutase (P63924; by sequence model)
- Salmonella typhimurium (strain LT2 / SGSC1412 / ATCC 700720): deoB, Phosphopentomutase (P63923; by sequence model)
- Schizosaccharomyces pombe (strain 972 / ATCC 24843) (Fission yeast): SPCC1840.05c, Probable phosphoribomutase (O74478; by similarity)
- Serratia proteamaculans (strain 568): deoB, Phosphopentomutase (A8G9H8; by sequence model)
- Shewanella amazonensis (strain ATCC BAA-1098 / SB2B): deoB, Phosphopentomutase (A1S476; by sequence model)
- Shewanella baltica (strain OS155 / ATCC BAA-1091): deoB, Phosphopentomutase (A3D7J2; by sequence model)
- Shewanella baltica (strain OS185): deoB, Phosphopentomutase (A6WRB6; by sequence model)
- Shewanella baltica (strain OS195): deoB, Phosphopentomutase (A9KZ78; by sequence model)
- Shewanella baltica (strain OS223): deoB, Phosphopentomutase (B8E6P6; by sequence model)
- Shewanella denitrificans (strain OS217 / ATCC BAA-1090 / DSM 15013): deoB, Phosphopentomutase (Q12QG1; by sequence model)
- Shewanella frigidimarina (strain NCIMB 400): deoB, Phosphopentomutase (Q086F8; by sequence model)
- Shewanella halifaxensis (strain HAW-EB4): deoB, Phosphopentomutase (B0TQ89; by sequence model)
- Shewanella loihica (strain ATCC BAA-1088 / PV-4): deoB, Phosphopentomutase (A3QGT1; by sequence model)
- Shewanella oneidensis (strain ATCC 700550 / JCM 31522 / CIP 106686 / LMG 19005 / NCIMB 14063 / MR-1): deoB, Phosphopentomutase (Q8EHK2; by sequence model)
- Shewanella pealeana (strain ATCC 700345 / ANG-SQ1): deoB, Phosphopentomutase (A8H726; by sequence model)
- Shewanella putrefaciens (strain CN-32 / ATCC BAA-453): deoB, Phosphopentomutase (A4Y9A6; by sequence model)
- Shewanella sediminis (strain HAW-EB3): deoB, Phosphopentomutase (A8FYQ7; by sequence model)
- Shewanella sp. (strain ANA-3): deoB, Phosphopentomutase (A0KU09; by sequence model)
- Shewanella sp. (strain MR-4): deoB, Phosphopentomutase (Q0HLE8; by sequence model)
- Shewanella sp. (strain MR-7): deoB, Phosphopentomutase (Q0HXQ2; by sequence model)
- Shewanella sp. (strain W3-18-1): deoB, Phosphopentomutase (A1RH89; by sequence model)
- Shewanella woodyi (strain ATCC 51908 / MS32): deoB, Phosphopentomutase (B1KRP6; by sequence model)
- Shigella boydii serotype 18 (strain CDC 3083-94 / BS512): deoB, Phosphopentomutase (B2TZR6; by sequence model)
- Shigella boydii serotype 4 (strain Sb227): deoB, Phosphopentomutase (Q31SV6; by sequence model)
- Shigella dysenteriae serotype 1 (strain Sd197): deoB, Phosphopentomutase (Q327L3; by sequence model)
- Shigella flexneri: deoB, Phosphopentomutase (P0A6K9; by sequence model)
- Shigella flexneri serotype 5b (strain 8401): deoB, Phosphopentomutase (Q0SX28; by sequence model)
- Shigella sonnei (strain Ss046): deoB, Phosphopentomutase (Q3YU10; by sequence model)
- Shouchella clausii (strain KSM-K16) (Alkalihalobacillus clausii): deoB, Phosphopentomutase (Q5WH37; by sequence model)
- Sinorhizobium fredii (strain NBRC 101917 / NGR234): deoB, Phosphopentomutase (C3MBH5; by sequence model)
- Sinorhizobium medicae (strain WSM419) (Ensifer medicae): deoB, Phosphopentomutase (A6UET6; by sequence model)
- Sodalis glossinidius (strain morsitans): deoB, Phosphopentomutase (Q2NW04; by sequence model)
- Staphylococcus aureus (strain COL): deoB, Phosphopentomutase (Q5HJM9; by sequence model)
- Staphylococcus aureus (strain JH1): deoB, Phosphopentomutase (A6TXS4; by sequence model)
- Staphylococcus aureus (strain JH9): deoB, Phosphopentomutase (A5IP09; by sequence model)
- Staphylococcus aureus (strain MRSA252): deoB, Phosphopentomutase (Q6GKG6; by sequence model)
- Staphylococcus aureus (strain MSSA476): deoB, Phosphopentomutase (Q6GCY5; by sequence model)
- Staphylococcus aureus (strain MW2): deoB, Phosphopentomutase (P63926; by sequence model)
- Staphylococcus aureus (strain Mu3 / ATCC 700698): deoB, Phosphopentomutase (A7WXA5; by sequence model)
- Staphylococcus aureus (strain Mu50 / ATCC 700699): deoB, Phosphopentomutase (P63925; by sequence model)
- Staphylococcus aureus (strain N315): deoB, Phosphopentomutase (P99100; by sequence model)
- Staphylococcus aureus (strain NCTC 8325 / PS 47): deoB, Phosphopentomutase (Q2G227; by sequence model)
- Staphylococcus aureus (strain Newman): deoB, Phosphopentomutase (A6QDC3; by sequence model)
- Staphylococcus aureus (strain USA300 / TCH1516): deoB, Phosphopentomutase (A8YZ65; by sequence model)
- Staphylococcus aureus (strain USA300): deoB, Phosphopentomutase (Q2FKC0; by sequence model)
- Staphylococcus aureus (strain bovine RF122 / ET3-1): deoB, Phosphopentomutase (Q2YUU3; by sequence model)
- Staphylococcus carnosus (strain TM300): deoB, Phosphopentomutase (B9DKM0; by sequence model)
- Staphylococcus epidermidis (strain ATCC 12228 / FDA PCI 1200): deoB, Phosphopentomutase (Q8CNH9; by sequence model)
- Staphylococcus epidermidis (strain ATCC 35984 / DSM 28319 / BCRC 17069 / CCUG 31568 / BM 3577 / RP62A): deoB, Phosphopentomutase (Q5HM86; by sequence model)
- Staphylococcus haemolyticus (strain JCSC1435): deoB, Phosphopentomutase (Q4L817; by sequence model)
- Staphylococcus saprophyticus subsp. saprophyticus (strain ATCC 15305 / DSM 20229 / NCIMB 8711 / NCTC 7292 / S-41): deoB, Phosphopentomutase (Q49Z82; by sequence model)
- Streptococcus agalactiae serotype III (strain NEM316): deoB1, Phosphopentomutase (Q8CMH7; by sequence model)
- Streptococcus agalactiae serotype Ia (strain ATCC 27591 / A909 / CDC SS700): deoB2, Phosphopentomutase 2 (Q3JYQ5; by sequence model); deoB1, Phosphopentomutase 1 (Q3K0S1; by sequence model)
- Streptococcus agalactiae serotype V (strain ATCC BAA-611 / 2603 V/R): deoB1, Phosphopentomutase (Q8CMH6; by sequence model)
- Streptococcus equi subsp. equi (strain 4047): deoB, Phosphopentomutase (C0M7X5; by sequence model)
- Streptococcus equi subsp. zooepidemicus (strain H70): deoB, Phosphopentomutase (C0ME45; by sequence model)
- Streptococcus equi subsp. zooepidemicus (strain MGCS10565): deoB, Phosphopentomutase (B4U3E6; by sequence model)
- Streptococcus gordonii (strain Challis / ATCC 35105 / BCRC 15272 / CH1 / DL1 / V288): deoB, Phosphopentomutase (A8AXN8; by sequence model)
- Streptococcus mutans serotype c (strain ATCC 700610 / UA159): deoB, Phosphopentomutase (Q8DTU0; by sequence model)
- Streptococcus pneumoniae (strain 70585): deoB, Phosphopentomutase (C1C6G4; by sequence model)
- Streptococcus pneumoniae (strain ATCC 700669 / Spain 23F-1): deoB, Phosphopentomutase (B8ZNH9; by sequence model)
- Streptococcus pneumoniae (strain ATCC BAA-255 / R6): deoB, Phosphopentomutase (Q8DQD0; by sequence model)
- Streptococcus pneumoniae (strain Hungary19A-6): deoB, Phosphopentomutase (B1IAZ8; by sequence model)
- Streptococcus pneumoniae (strain JJA): deoB, Phosphopentomutase (C1CDH7; by sequence model)
- Streptococcus pneumoniae (strain P1031): deoB, Phosphopentomutase (C1CJR8; by sequence model)
- Streptococcus pneumoniae (strain Taiwan19F-14): deoB, Phosphopentomutase (C1CS61; by sequence model)
- Streptococcus pneumoniae serotype 19F (strain G54): deoB, Phosphopentomutase (B5E3K2; by sequence model)
- Streptococcus pneumoniae serotype 2 (strain D39 / NCTC 7466): deoB, Phosphopentomutase (Q04L81; by sequence model)
- Streptococcus pneumoniae serotype 4 (strain ATCC BAA-334 / TIGR4): deoB, Phosphopentomutase (Q97RI6; by sequence model)
- Streptococcus pyogenes serotype M1: deoB, Phosphopentomutase (P63927; by sequence model)
- Streptococcus pyogenes serotype M12 (strain MGAS2096): deoB, Phosphopentomutase (Q1JC88; by sequence model)
- Streptococcus pyogenes serotype M12 (strain MGAS9429): deoB, Phosphopentomutase (Q1JM72; by sequence model)
- Streptococcus pyogenes serotype M18 (strain MGAS8232): deoB, Phosphopentomutase (Q8P1C4; by sequence model)
- Streptococcus pyogenes serotype M2 (strain MGAS10270): deoB, Phosphopentomutase (Q1JHB7; by sequence model)
- Streptococcus pyogenes serotype M28 (strain MGAS6180): deoB, Phosphopentomutase (Q48U17; by sequence model)
- Streptococcus pyogenes serotype M3 (strain ATCC BAA-595 / MGAS315): deoB, Phosphopentomutase (P0DA60; by sequence model)
- Streptococcus pyogenes serotype M3 (strain SSI-1): deoB, Phosphopentomutase (P0DA61; by sequence model)
- Streptococcus pyogenes serotype M4 (strain MGAS10750): deoB, Phosphopentomutase (Q1J736; by sequence model)
- Streptococcus pyogenes serotype M49 (strain NZ131): deoB, Phosphopentomutase (B5XL08; by sequence model)
- Streptococcus pyogenes serotype M5 (strain Manfredo): deoB, Phosphopentomutase (A2RF12; by sequence model)
- Streptococcus pyogenes serotype M6 (strain ATCC BAA-946 / MGAS10394): deoB, Phosphopentomutase (Q5XCL5; by sequence model)
- Streptococcus sanguinis (strain SK36): deoB, Phosphopentomutase (A3CNA8; by sequence model)
- Streptococcus suis (strain 05ZYH33): deoB, Phosphopentomutase (A4VWC5; by sequence model)
- Streptococcus thermophilus: deoB, Phosphopentomutase (Q9EUQ2; by sequence model)
- Streptococcus thermophilus (strain ATCC BAA-250 / LMG 18311): deoB, Phosphopentomutase (Q5M482; by sequence model)
- Streptococcus thermophilus (strain ATCC BAA-491 / LMD-9): deoB, Phosphopentomutase (Q03KJ9; by sequence model)
- Streptococcus thermophilus (strain CNRZ 1066): deoB, Phosphopentomutase (Q5LZM6; by sequence model)
- Streptococcus uberis (strain ATCC BAA-854 / 0140J): deoB, Phosphopentomutase (B9DUK3; by sequence model)
- Symbiobacterium thermophilum (strain DSM 24528 / JCM 14929 / IAM 14863 / T): deoB, Phosphopentomutase (Q67ND8; by sequence model)
- Syntrophotalea carbinolica (strain DSM 2380 / NBRC 103641 / GraBd1) (Pelobacter carbinolicus): deoB, Phosphopentomutase (Q3A248; by sequence model)
- Thermoanaerobacter pseudethanolicus (strain ATCC 33223 / 39E) (Clostridium thermohydrosulfuricum): deoB, Phosphopentomutase (B0KCA9; by sequence model)
- Thermoanaerobacter sp. (strain X514): deoB, Phosphopentomutase (B0K346; by sequence model)
- Thermococcus kodakarensis (strain ATCC BAA-918 / JCM 12380 / KOD1) (Pyrococcus kodakaraensis (strain KOD1)): TK1777, Phosphopentomutase (Q6I7B6; curator inference)
- Thermotoga maritima (strain ATCC 43589 / DSM 3109 / JCM 10099 / NBRC 100826 / MSB8): deoB, Phosphopentomutase (Q9WY14; by sequence model)
- Thermotoga petrophila (strain ATCC BAA-488 / DSM 13995 / JCM 10881 / RKU-1): deoB, Phosphopentomutase (A5IKQ4; by sequence model)
- Tolumonas auensis (strain DSM 9187 / NBRC 110442 / TA 4): deoB, Phosphopentomutase (C4LAY9; by sequence model)
- Vibrio campbellii (strain ATCC BAA-1116): deoB, Phosphopentomutase (A7MUW4; by sequence model)
- Vibrio cholerae serotype O1 (strain ATCC 39315 / El Tor Inaba N16961): deoB, Phosphopentomutase (Q9KPL9; by sequence model)
- Vibrio cholerae serotype O1 (strain ATCC 39541 / Classical Ogawa 395 / O395): deoB, Phosphopentomutase (A5F5U0; by sequence model)
- Vibrio cholerae serotype O1 (strain M66-2): deoB, Phosphopentomutase (C3LQC0; by sequence model)
- Vibrio parahaemolyticus serotype O3:K6 (strain RIMD 2210633): deoB, Phosphopentomutase (Q87M24; by sequence model)
- Vibrio vulnificus (strain CMCP6): deoB, Phosphopentomutase (Q8DBT0; by sequence model)
- Vibrio vulnificus (strain YJ016): deoB, Phosphopentomutase (Q7MI40; by sequence model)
- Yersinia enterocolitica serotype O:8 / biotype 1B (strain NCTC 13174 / 8081): deoB, Phosphopentomutase (A1JJ99; by sequence model)
- Yersinia pestis: deoB, Phosphopentomutase (Q8ZIQ3; by sequence model)
- Yersinia pestis (strain Pestoides F): deoB, Phosphopentomutase (A4TQJ1; by sequence model)
- Yersinia pestis bv. Antiqua (strain Angola): deoB, Phosphopentomutase (A9R047; by sequence model)
- Yersinia pestis bv. Antiqua (strain Antiqua): deoB, Phosphopentomutase (Q1C165; by sequence model)
- Yersinia pestis bv. Antiqua (strain Nepal516): deoB, Phosphopentomutase (Q1CMY8; by sequence model)
- Yersinia pseudotuberculosis serotype I (strain IP32953): deoB, Phosphopentomutase (Q66EV8; by sequence model)
- Yersinia pseudotuberculosis serotype IB (strain PB1/+): deoB, Phosphopentomutase (B2K3J0; by sequence model)
- Yersinia pseudotuberculosis serotype O:1b (strain IP 31758): deoB, Phosphopentomutase (A7FMH3; by sequence model)
- Yersinia pseudotuberculosis serotype O:3 (strain YPIII): deoB, Phosphopentomutase (B1JL35; by sequence model)

Literature: PMID:23103740, PMID:15205420, PMID:17804405
